mmu-miR-3066-5p
Mus musculus, miRTarBase

Content: experimentally tested microRNA to target interactions; genes are those of the organism named

Weak evidence from HITS-CLIP, PMID 21258322 (8):
- 2900026A02Rik (RIKEN cDNA 2900026A02 gene)
- Foxr1 (forkhead box R1)
- Mfsd2b (MFSD2 lysolipid transporter B, sphingolipid)
- Moap1 (modulator of apoptosis 1)
- Pnpla3 (patatin-like phospholipase domain containing 3)
- Scml4 (Scm polycomb group protein like 4)
- Tceal8 (transcription elongation factor A (SII)-like 8)
- Vwa7 (von Willebrand factor A domain containing 7)

Weak evidence from HITS-CLIP, PMID 23142080 (3):
- Tspan18 (tetraspanin 18)
- Ms4a6b (membrane-spanning 4-domains, subfamily A, member 6B)
- Ncbp3 (nuclear cap binding subunit 3)

Weak evidence from HITS-CLIP, PMID 23597149 (7):
Rab11fip1, Polr2l, Loxl2, Gm10778, Stxbp2, Prc1, Gla

Weak evidence from HITS-CLIP, PMID 25083871 (8):
Yme1l1 Oip5 Fundc2 Cxcr2 Acer3 Pbld1 Mrpl43 Zfp935
